Reaction: O(3)-(beta-D-galactosyl-(1->3)-beta-D-galactosyl-(1->4)-beta-D-xylosyl)-L-serine residue (CHEBI:132090) + UDP-alpha-D-glucuronate(3-) (CHEBI:58052) => O(3)-(beta-D-glucuronosyl-(1->3)-beta-D-galactosyl-(1->3)-beta-D-galactosyl-(1->4)-beta-D-xylosyl)-L-serine(1-) residue (CHEBI:132093) + hydron (CHEBI:15378) + UDP(3-) (CHEBI:58223)

Catalytic residues:
- Asp196 (Asp196 in PDB 1kws chain A, CATH 3.90.550.10): metal ligand
- Glu281 (Glu281 in PDB 1kws chain A, CATH 3.90.550.10): proton acceptor, proton donor

Mechanism proposal 1 (rating 3 of 3): The reaction is thought to proceed in an SN2 mechanism via an oxo-carbenium ion-like transition state. Accumulation of negative charge on the departing pyrophosphate moiety of the UDP leaving group is stabilised by a divalent metal ion, while the attacking C3 OH of the terminal galactose is deprotonated by Glu 281. The resulting products formed are UDP and GlcUA now attached to Gal-Gal-Xyl-Ser.
Step 1. Glu281 deprotonates 3'OH of galactose group, increasing its nucleophilicity to then attack the C1 of GlcUA apart of UDP-GlcUA group.
Step 2. Deprotonation of Glu281 by a water molecule.
Chemical components: inferred reaction step, overall product formed, bimolecular nucleophilic substitution, proton transfer, overall reactant used, native state of enzyme regenerated
References: (PMID:11950836); (PMID:10946001); (PMID:17177443); (PMID:18518825)

The enzyme is galactosylgalactosylxylosylprotein 3-beta-glucuronosyltransferase (EC 2.4.1.135), M-CSA entry 801. Reference protein: B3GAT3 (O94766) of Homo sapiens (Human).
Beta-1,3-glucuronyltransferase (GlcAT-I) is involved in the biosynthesis of heparin sulphate and chondroitin sulphate. It catalyses the transfer of glucuronic acid (GlcUA) from UDP-GlcUA onto the terminal galactose of the linker Gal-Gal-Xyl- that is attached to a serine side chain of a core protein. GlcAT-I is an inverting glycosyltransferse, converting the alpha linkage in the UDP-GlcUA molecule to a beta linkage in the product.
